IL9: pathway-derived functional interactions
Reactome functional interaction network. Organism: Homo sapiens.

IL9 is functionally linked, without direction, to [same complex, shared input] IL2RG, IL9R, JAK1, JAK3, STAT1, STAT3, STAT5A, STAT5B.